4-hydroxy-3-polyprenylbenzoate 5-hydroxylase
Rhea reaction RHEA:81251

Enzyme classification: EC 1.14.15.45, 4-hydroxy-3-polyprenylbenzoate 5-hydroxylase
Equation: 4-hydroxy-3-(all-trans-octaprenyl)benzoate + 2 reduced [2Fe-2S]-[ferredoxin] + O2 + 2 H(+) = 3,4-dihydroxy-5-(all-trans-octaprenyl)benzoate + 2 oxidized [2Fe-2S]-[ferredoxin] + H2O
Left side:
- 4-hydroxy-3-(all-trans-octaprenyl)benzoate [4-hydroxy-3-octaprenylbenzoate]: CHEBI:1617; formula C47H69O3, charge -1; SMILES CC(C)=CCC/C(C)=C/CC/C(C)=C/CC/C(C)=C/CC/C(C)=C/CC/C(C)=C/CC/C(C)=C/CC/C(C)=C/Cc1cc(C(=O)[O-])ccc1O
- O2 [dioxygen]: CHEBI:15379; formula O2, charge 0; SMILES O=O
- 2 x reduced [2Fe-2S]-[ferredoxin]: GENERIC:10001; reactive part [2Fe-2S](1+) (CHEBI:33738)
- 2 x H(+) [hydron]: CHEBI:15378; formula H, charge 1; SMILES [H+]
Right side:
- 3,4-dihydroxy-5-(all-trans-octaprenyl)benzoate [3,4-dihydroxy-5-all-trans-octaprenylbenzoate]: CHEBI:84452; formula C47H69O4, charge -1; SMILES CC(C)=CCC/C(C)=C/CC/C(C)=C/CC/C(C)=C/CC/C(C)=C/CC/C(C)=C/CC/C(C)=C/CC/C(C)=C/Cc1cc(C(=O)[O-])cc(O)c1O
- H2O [water]: CHEBI:15377; formula H2O, charge 0; SMILES O
- 2 x oxidized [2Fe-2S]-[ferredoxin]: GENERIC:10000; reactive part [2Fe-2S](2+) (CHEBI:33737)
Reaction SMILES (left to right): CC(C)=CCC/C(C)=C/CC/C(C)=C/CC/C(C)=C/CC/C(C)=C/CC/C(C)=C/CC/C(C)=C/CC/C(C)=C/CC1=C(O)C=CC(C(=O)[O-])=C1.S1[Fe]S[Fe+]1.S1[Fe]S[Fe+]1.O=O.[H+].[H+]>>CC(C)=CCC/C(C)=C/CC/C(C)=C/CC/C(C)=C/CC/C(C)=C/CC/C(C)=C/CC/C(C)=C/CC/C(C)=C/CC1=CC(C(=O)[O-])=CC(O)=C1O.S1[Fe+]S[Fe+]1.S1[Fe+]S[Fe+]1.[H]O[H]
Status: approved, chemically balanced.
Gene Ontology function: GO:0106364 4-hydroxy-3-all-trans-polyprenylbenzoate oxygenase activity
Cross-references: MetaCyc RXN-9277
Specific form of: a 4-hydroxy-3-(all-trans-polyprenyl)benzoate + 2 reduced [2Fe-2S]-[ferredoxin] + O2 + 2 H(+) = a 3,4-dihydroxy-5-(all-trans-polyprenyl)benzoate + 2 oxidized [2Fe-2S]-[ferredoxin] + H2O (RHEA:81195)

Literature: PMID:38425362
